Organism: Streptococcus thermophilus (strain CNRZ 1066)

Sub-pathway: S-adenosyl-L-methionine from L-methionine
Step 1 of 1: S-adenosylmethionine synthase, gene metK (str1172), UniProt Q5LZI0, EC 2.5.1.6
  L-methionine + ATP + H2O = S-adenosyl-L-methionine + phosphate + diphosphate [RHEA:21080]
  Cofactors: Mg(2+), K(+)
  Location: Cytoplasm
  Function: Catalyzes the formation of S-adenosylmethionine (AdoMet) from methionine and ATP. The overall synthetic reaction is composed of two sequential steps, AdoMet formation and the subsequent tripolyphosphate hydrolysis which occurs prior to release of AdoMet from the enzyme.
  Evidence for the pathway: by sequence model

Pathway: S-adenosyl-L-methionine biosynthesis (amino-acid biosynthesis) in Streptococcus thermophilus (strain CNRZ 1066).
